Fluconazole
Mus musculus, Comparative Toxicogenomics Database, MeSH D015725

Fluconazole results in increased expression of mRNA:
- Cyp1a2, Cyp2b10, Cyp2c29, Cyp2c55, Cyp3a11, Gstm1, Mark2, Por, Slco1a4 (PMID 16730040)
- Cyp26a1, Cyp26b1 (PMID 19429397)

Fluconazole results in decreased expression of mRNA:
- Cyp2c40, Cyp2d26, Cyp2j9, Slc13a2 (PMID 16730040)

Interactions in context:
- NR1I3 promotes the reaction [Fluconazole results in increased expression of CYP2B10 mRNA] (PMID 25656644)
- NR1I3 promotes the reaction [Fluconazole results in increased expression of CYP3A11 mRNA] (PMID 25656644)
- NR1I3 promotes the reaction [Fluconazole results in increased expression of POR mRNA] (PMID 25656644)
- NR1I3 protein affects the susceptibility to Fluconazole (PMID 23721867)
- NR1I3 results in increased susceptibility to Fluconazole (PMID 25656644)

Effects on cell and tissue processes:
- Fluconazole affects response to fungicide, in Liver (PMID 23721867)
- [tebuconazole results in decreased response to xenobiotic stimulus] which results in decreased susceptibility to Fluconazole, in Lung (PMID 29109169)
